Organism: Homo sapiens
Assembly: Heterodimer

Components:
1. CEBPB (CCAAT/enhancer-binding protein beta, UniProt P17676), 1 copy
2. DDIT3 (DNA damage-inducible transcript 3 protein, UniProt P35638), 1 copy

Disease: Translocations of t(12;16) and t(12;22;20) fuse part of the CHOP (DDIT3) gene to another gene causing myxoid liposarcoma.
hu.MAP: huMAP3_03010.1, huMAP3_10600.1
Evidence: physical interaction evidence used in manual assertion (ECO:0000353); intact:EBI-10890753
References: PMID 23850759, PMID 8657121, PMID 28186491

Complex: bZIP transcription factor complex, CEBPB-DDIT3
Complex Portal accession: CPX-70
Also called: CHOP-C/EBPbeta complex

Transcription factor complex which binds to a specific DNA consensus sequence to regulate transcription. The DNA recognition sequence depends on the composition of the bZIP dimer with the complex either binding to the preferred region of one of the partners or to a novel bZIP cognate site. DDIT3 binding to CEBPB inhibits CEBPB homodimerisation and therefore activation of transcription of CEBPB-specific genes. Induced in response to ER stress, nutrient deprivation and certain toxins. Induces cell cycle arrest and apoptosis in response to ER stress.

Properties: Dimerization is mediated by the basic leucine-zipper (bZIP) 60-80 amino acid domain, consisting of a highly conserved DNA binding basic region and a more diversified leucine zipper dimerization region. The latter domain adopts an alpha helical structure where leucine, or leucine-like, side chains line up on the same side of the helix and interact with the alpha helix of the leucine zipper of the other family member to enable dimer formation. DNA binding specificity appears to be linked to low-affinity binding sites which guide transcription factors to their cognate target sites.

Gene Ontology: CHOP-C/EBP complex (GO:0036488); RNA polymerase II transcription regulatory region sequence-specific DNA binding (GO:0000977); negative regulation of transcription by RNA polymerase II (GO:0000122); DNA-binding transcription repressor activity, RNA polymerase II-specific (GO:0001227); nucleus (GO:0005634)